Natural products for the treatment of ulcerative colitis: focus on the JAK/STAT pathway
Natural products for the treatment of ulcerative colitis: focus on the JAK/STAT pathway. Dan Long, et al. Front Immunol. 2025;16(NA). PMC11897526, F1

Schematic diagram of the JAK/STAT signaling pathway

Text mining of the figure suggests these Homo sapiens genes: IL19, JAK2, TYK2
